EC 1.1.1.406: galactitol 2-dehydrogenase (L-tagatose-forming) (BRENDA)
Reaction: galactitol + NAD+ = D-tagatose + NADH + H+
Class: Oxidoreductases > Acting on the CH-OH group of donors > With NAD+ or NADP+ as acceptor
Synonyms: galactitol dehydrogenase, GatDH, More
BRENDA pathways: lipid metabolism
MetaCyc pathways: acetone degradation III (to propane-1,2-diol); cytidine-5'-diphosphate-glycerol biosynthesis; methylglyoxal degradation III; propane degradation I; propane degradation II
KEGG pathways: Galactose metabolism

Protein:
- Cereibacter sphaeroides, Rhizobium leguminosarum [Schneider 1995, Kohring 2003, Liu 2019]
- C0KTJ6; Cereibacter sphaeroides, Cereibacter sphaeroides D [Carius 2010, Kornberger 2009, Demir 2011, Su 2021]

Reaction and mechanism:
- galactitol + NAD+ = D-tagatose + NADH + H+ (reaction mechanism, overview); Cereibacter sphaeroides [Carius 2010]

Natural substrates and products:
- GatDH catalyzes the dehydrogenation of a variety of polyvalent aliphatic alcohols and polyols to the corresponding ketones and ketoses, respectively, and in the reverse reaction it reduces prochiral ketones with high stereoselectivity yielding the corresponding S-configured secondary alcohols; Cereibacter sphaeroides, Cereibacter sphaeroides D [Carius 2010]
- GatDH from Rhodobacter sphaeroides is a multifunctional enzyme that catalyzes in the presence of oxidized beta-NAD+ the interconversion of various multivalent aliphatic alcohols to the corresponding ketone. GatDH oxidizes a variety of polyvalent aliphatic alcohols and polyols to the corresponding ketones and ketoses, respectively, and in the reverse reaction, it reduces ketones with high stereoselectivity yielding the corresponding S-configurated alcohols; Cereibacter sphaeroides, Cereibacter sphaeroides D [Kornberger 2009]
- D-arabitol + NAD+ -> ? + NADH; Cereibacter sphaeroides [Schneider 1995]
- D-ribulose + NADH -> ? + NAD+; Cereibacter sphaeroides [Schneider 1995]
- D-threitol + NAD+ -> ? + NADH (best substrate tested); Cereibacter sphaeroides [Schneider 1995]
- D-xylulose + NADH -> ? + NAD+; Cereibacter sphaeroides [Schneider 1995]
- galactitol + NAD+ -> L-tagatose + NADH + H+; Cereibacter sphaeroides [Su 2021]
- galactitol + NAD+ <=> L-tagatose + NADH; Cereibacter sphaeroides [Schneider 1995]
- galactitol + NAD+ <=> L-tagatose + NADH + H+; Cereibacter sphaeroides, Cereibacter sphaeroides D [Carius 2010, Kornberger 2009]
- L-erythrulose + NADH -> ? + NAD+; Cereibacter sphaeroides [Schneider 1995]
- L-glucitol + NAD+ -> ? + NADH; Cereibacter sphaeroides [Schneider 1995]
- xylitol + NAD+ <=> L-xylulose + NADH + H+; Cereibacter sphaeroides, Cereibacter sphaeroides D [Carius 2010]
- xylitol + NAD+ <=> L-xylulose + NADH + H+ (high activity); Cereibacter sphaeroides [Schneider 1995]

Substrates and products:
- site mapping, the catalytic tetrad is formed by Asn116, Ser144, Tyr159, and Lys163. The substrate binding pocket can be divided into two parts of different size and polarity. In the smaller part, the side chains of amino acids Ser144, Ser146, and Asn151 are important determinants for the binding specificity and the orientation of (pro-) chiral compounds. The larger part of the pocket is elongated and flanked by polar and non-polar residues, enabling a rather broad substrate spectrum. NAD(H) binding structure, overview; Cereibacter sphaeroides, Cereibacter sphaeroides D [Carius 2010]
- (2R)-butanol + NAD+ -> 2-butanone + NADH; Cereibacter sphaeroides [Schneider 1995]
- (2S)-butanol + NAD+ -> 2-butanone + NADH; Cereibacter sphaeroides [Schneider 1995]
- (2S,3S)-butanediol + NAD+ -> ? + NADH; Cereibacter sphaeroides [Schneider 1995]
- (S)-1,2,6-hexanetriol + NAD+ <=> 1,6-dihydroxy-2-hexanone + NADH; Cereibacter sphaeroides [Kohring 2003]
- (S)-1,2-butanediol + NAD+ <=> 1-hydroxy-2-butanone + NADH; Cereibacter sphaeroides [Kohring 2003]
- (S)-1,2-hexanediol + NAD+ <=> 1-hydroxy-2-hexanone + NADH; Cereibacter sphaeroides [Kohring 2003]
- (S)-1,2-propanediol + NAD+ <=> hydroxyacetone + NADH; Cereibacter sphaeroides [Kohring 2003]
- 1,2-(S)-pentanediol + NAD+ <=> ? + NADH + H+; Cereibacter sphaeroides [Carius 2010]
- 1,2-butanediol + NAD+ -> ? + NADH; Cereibacter sphaeroides [Schneider 1995]
- 1,2-hexanediol + NAD+ -> 2-oxohexanol + NADH + H+ (with the redox mediator 4-carboxy-2,5,7-trinitrofluorenylidenmalonnitrile, CTFM, in solute form); Cereibacter sphaeroides, Cereibacter sphaeroides D [Kornberger 2009]
- 1,2-hexanediol + NAD+ -> ? + NADH; Cereibacter sphaeroides [Schneider 1995]
- 1,2-pentanediol + NAD+ -> ? + NADH; Cereibacter sphaeroides [Schneider 1995]
- 1,2-propanediol + NAD+ -> ? + NADH; Cereibacter sphaeroides [Schneider 1995]
- 1-hydroxy-2-butanone + NADH <=> (S)-1,2-butanediol + NAD+; Cereibacter sphaeroides [Kohring 2003]
- 2,3-hexandione + NADH <=> (2R,3S)-hexanediol + NAD+; Cereibacter sphaeroides [Kohring 2003]
- 2-hexanol + NAD+ -> 2-hexanone + NADH; Cereibacter sphaeroides [Schneider 1995]
- 2-propanol + NAD+ -> acetone + NADH; Cereibacter sphaeroides [Schneider 1995]
- 3,4-hexanedione + NADH <=> ? + NAD+ (product: reaction product is a complex polymer); Cereibacter sphaeroides [Kohring 2003]
- acetoin + NADH -> ? + NAD+; Cereibacter sphaeroides [Schneider 1995]
- dihydroxyacetone + NADH -> ? + NAD+; Cereibacter sphaeroides [Schneider 1995]
- galactitol + NAD+ -> L-tagatose + NADH + H+; Cereibacter sphaeroides [Demir 2011]
- glycerol + NAD+ <=> DL-glyceraldehyde + NADH; Cereibacter sphaeroides [Schneider 1995]
- hydroxyacetone + NADH <=> (S)-1,2-propanediol + NAD+; Cereibacter sphaeroides [Kohring 2003]
- meso-erythritol + NAD+ <=> ? + NADH + H+ (very low activity); Cereibacter sphaeroides, Cereibacter sphaeroides D [Carius 2010]
- xylitol + NAD+ <=> L-xylulose + NADH + H+ (410% of the activity with galactitol); Cereibacter sphaeroides, Cereibacter sphaeroides D [Carius 2010]

Cofactors:
- NAD+; Cereibacter sphaeroides [Carius 2010, Kornberger 2009, Demir 2011, Su 2021]
- NAD+ (strictly specific); Cereibacter sphaeroides [Schneider 1995]
- NADH; Cereibacter sphaeroides [Carius 2010, Kornberger 2009, Demir 2011]
- NADH (strictly specific); Cereibacter sphaeroides [Schneider 1995]

Metals and ions:
- activity of GatDH is strictly dependent on the presence of divalent metal ions; Cereibacter sphaeroides [Carius 2010]
- Co2+ (21% activation at 1 mM); Cereibacter sphaeroides [Schneider 1995]
- Co2+ (can replace Mg2+); Cereibacter sphaeroides [Carius 2010]
- Mg2+ (1 mM required for optimal activity); Cereibacter sphaeroides [Schneider 1995]
- Mg2+ (GatDH constitutes a homotetramer with two magnesium-ion binding sites each formed by two opposing C termini, binding site structure, overview); Cereibacter sphaeroides [Carius 2010]
- Mg2+ (required); Cereibacter sphaeroides [Kornberger 2009]
- Mn2+ (1 mM required for optimal activity); Cereibacter sphaeroides [Schneider 1995]
- Ni2+ (25% activation at 1 mM); Cereibacter sphaeroides [Schneider 1995]

Inhibitors (-):
- 2,2'-dipyridyl (13% inhibition at 1 mM, restored by addition of 2 mM MgCl2); Cereibacter sphaeroides [Schneider 1995]
- EDTA (68% inhibition at 1 mM, restored by addition of 2 mM MgCl2); Cereibacter sphaeroides [Schneider 1995]
- FeSO4; Cereibacter sphaeroides [Schneider 1995]
- ZnSO4; Cereibacter sphaeroides [Schneider 1995]

KM:
- 0.004 mM for NADH; Cereibacter sphaeroides [Schneider 1995]
- 0.012 mM for NAD+; Cereibacter sphaeroides [Schneider 1995]
- 0.2 mM for 1,2-hexanediol; Cereibacter sphaeroides [Schneider 1995]
- 0.5 mM for (S)-1,2,6-hexanetriol (pH 6.5, 35°C); Cereibacter sphaeroides [Kohring 2003]
- 1.4 mM for (S)-1,2-hexanediol (pH 6.5, 35°C); Cereibacter sphaeroides [Kohring 2003]
- 1.4 mM for 2,3-Hexanedione (pH 6.5, 35°C); Cereibacter sphaeroides [Kohring 2003]
- 144 mM for L-erythrulose; Cereibacter sphaeroides [Schneider 1995]
- 196 mM for (S)-1,2-Propanediol (pH 6.5, 35°C); Cereibacter sphaeroides [Kohring 2003]
- 202 mM for Hydroxyacetone (pH 6.5, 35°C); Cereibacter sphaeroides [Kohring 2003]
- 22 mM for galactitol (pH not specified in the publication, temperature not specified in the publication); Cereibacter sphaeroides [Carius 2010]
- 240 mM for galactitol; Cereibacter sphaeroides [Schneider 1995]
- 26 mM for 1-hydroxy-2-butanone (pH 6.5, 35°C); Cereibacter sphaeroides [Kohring 2003]
- 4.2 mM for 3,4-hexanedione (pH 6.5, 35°C); Cereibacter sphaeroides [Kohring 2003]
- 48 mM for dihydroxyacetone; Cereibacter sphaeroides [Schneider 1995]
- 49 mM for (S)-1,2-butanediol (pH 6.5, 35°C); Cereibacter sphaeroides [Kohring 2003]
- 62 mM for acetoin; Cereibacter sphaeroides [Schneider 1995]
- 85 mM for D-threitol; Cereibacter sphaeroides [Schneider 1995]

Source tissue:
- cell culture; Cereibacter sphaeroides [Schneider 1995]

Variants:
- directed functional immobilization of the enzyme on gold surfaces, representing a proof-of-concept for the development of reactors for electrochemical synthon preparation using dehydrogenases, method development and evaluation, overview; Cereibacter sphaeroides [Kornberger 2009]
- rapid immobilization with the one-pot purification of galactitol dehydrogenase and formate dehydrogenase, using iminodiacetic acid with chelated Co2+ modified magnetic nanoparticles as a carrier, for (S)-1,2-propanediol and L-tagatose production. Lactate dehydrogenase from recombinant Escherichia coli and formate dehydrogenase from Candida methylica are used for the regeneration of NADH/NAD+ with a representative synthesis of (S)-1,2-propanediol and L-tagatose starting from hydroxyacetone and galactitol, overview. The immobilized enzyme system retained up to 70% of its activity after one week of repeated use. One-pot purification of His6-tagged GatDH and FDH followed by the production of rare sugar and chiral diol by use of affinity magnetic nanoparticles; Cereibacter sphaeroides [Demir 2011]

Subunits:
- x * 26657, MALDI-TOF-MS; Cereibacter sphaeroides [Kohring 2003]
- homotetramer; Cereibacter sphaeroides [Carius 2010]
- homotetramer (4 * 26385, amino acid sequence calculation); Cereibacter sphaeroides [Kornberger 2009]
- tetramer (4 * 28000, SDS-PAGE); Cereibacter sphaeroides [Schneider 1995]

Molecular weight:
- 110000 Da; Cereibacter sphaeroides [Kornberger 2009]
- 110000 Da (sucrose density gradient centrifugation); Cereibacter sphaeroides [Schneider 1995]
- 26385 Da (4 * 26385, amino acid sequence calculation); Cereibacter sphaeroides [Kornberger 2009]
- 26657 Da (x * 26657, MALDI-TOF-MS); Cereibacter sphaeroides [Kohring 2003]
- 28000 Da (4 * 28000, SDS-PAGE); Cereibacter sphaeroides [Schneider 1995]

pH optimum:
- 10.5 (1,2-hexanediol oxidation); Cereibacter sphaeroides [Schneider 1995]
- 4 (reduction of acetoin); Cereibacter sphaeroides [Schneider 1995]
- 6.5 (assay at); Cereibacter sphaeroides [Demir 2011]
- 9 (assay at); Cereibacter sphaeroides [Kornberger 2009]

Temperature optimum:
- 30 °C (assay at); Cereibacter sphaeroides [Kornberger 2009, Demir 2011]

pH stability:
- 6.5 (63% of the reduction activity); Cereibacter sphaeroides [Schneider 1995]
- 9 (81% of the oxidation activity); Cereibacter sphaeroides [Schneider 1995]

Thermal stability:
- 37 °C (50% loss of activity after 8 days); Cereibacter sphaeroides [Schneider 1995]
- 50 °C (50% loss of activity after 12 min); Cereibacter sphaeroides [Schneider 1995]

Stability:
- sucrose stabilizes enzyme preparation; Cereibacter sphaeroides [Schneider 1995]

Storage:
- 4°C, 20 mM Bis-Tris, pH 6.5, 1 mM MgCl2, 30% sucrose, stable for 3 months; Cereibacter sphaeroides [Schneider 1995]

Crystal structure:
- purified recombinant enzyme, free or with bound 1,2-pentanediol or meso-erythritol, hanging drop vapour diffusion method, 0.001 ml of 0.45 mM protein with 1 mM NAD+ or NADH, in 20 mM Bis-Tris, pH 6.5, is mixed with 0.001 ml of reservoir solution containing 100 mM MES, pH 5.5-5.9, 200 mM MgCl2, and 10-20% w/v methoxy poly(ethylene glycol), equilibration against 1 ml reservoir solution, 1 week, X-ray diffraction structure determnination and analysis at 1.25-195 A resolution; Cereibacter sphaeroides [Carius 2010]

Cloning:
- expressed in the engineered yeast (EJ2g_pXpG); Rhizobium leguminosarum [Liu 2019]
- expression in Escherichia coli strain BL21GOLD(DE3); Cereibacter sphaeroides [Demir 2011]
- expression of His-tagged enzyme in Escherichia coli strain BL21(DE3); Cereibacter sphaeroides [Kornberger 2009]
- expression of His6-tagged GatDH in Escherichia coli strain BL21(DE3); Cereibacter sphaeroides [Carius 2010]

Purification:
- recombinant His(6)-tagged GatDH from Escherichia coli strain BL21GOLD(DE3) by use of Co2+-IDA functionalized Fe2O3 nanoparticles, purification and immobilization method, overview; Cereibacter sphaeroides [Demir 2011]
- recombinant His-tagged enzyme from Escherichia coli strain BL21(DE3) by nickel affinity chromatography and gel filtration; Cereibacter sphaeroides [Kornberger 2009]
- recombinant His6-tagged GatDH from Escherichia coli strain BL21(DE3), by nickel affinity chromatography the tag is cleaved off, followed by dialysis and gel filtration; Cereibacter sphaeroides [Carius 2010]
- to homogeneity, chromatography steps; Cereibacter sphaeroides [Schneider 1995]

Application:
- synthesis (as an enzyme capable of the stereo- and regioselective modification of carbohydrates, GatDH exhibits a high potential for application in biotechnology as a biocatalyst, e.g. preparation of several (R)-1,2-diols by racemic resolution with GatDH as well as the synthesis of several S-configured aliphatic alcohols by reducing corresponding prochiral ketones); Cereibacter sphaeroides [Carius 2010]
- synthesis (galactitol dehydrogenase is coupled with water-forming NADH oxidase for efficient enzymatic synthesis of L-tagatose (a building block in the production of many value-added chemicals)); Cereibacter sphaeroides [Su 2021]
- synthesis (preparation of optically pure aliphatic diols by enzymic oxidation of one enantiomer or stereospecific reduction of keto-alcohols or diketones); Cereibacter sphaeroides [Kohring 2003]
- synthesis (synthesis of (S)-1,2-propanediol and L-tagatose starting from hydroxyacetone and galactitol using an immobilized enzyme system. One-pot purification of His6-tagged GatDH and FDH followed by the production of rare sugar and chiral diol by use of affinity magnetic nanoparticles); Cereibacter sphaeroides [Demir 2011]
- synthesis (the two oxidoreductases, xylose reductase and galactitol dehydrogenase are functionally expressed in the engineered yeast (EJ2g_pXpG) and enable direct production of tagatose from lactose. The expression levels of the enzymes are adjusted to maximize tagatose production. The resulting engineered yeast produces 37.69 g/L of tagatose from lactose with a tagatose and galactose ratio of 9:1 in the reaction broth); Rhizobium leguminosarum [Liu 2019]

Names used:
- GatDH belongs to the protein superfamily of short-chain dehydrogenases; Cereibacter sphaeroides [Carius 2010]
- galactitol dehydrogenase; Cereibacter sphaeroides, Rhizobium leguminosarum [Kornberger 2009, Liu 2019]
- GatDH; Cereibacter sphaeroides [Carius 2010, Kornberger 2009, Demir 2011, Su 2021]

References:
[Schneider 1995] Schneider, K.H.; Jäkel, G.; Hoffmann, R.; Giffhorn, F. Enzyme evolution in Rhodobacter sphaeroides: Selection of a mutant expressing a new galactitol dehydrogenase and biochemical characterization of the enzyme (1995), Microbiology, 141, 1865-1873.
[Kohring 2003] Kohring, G.W.; Wiehr, P.; Jeworski, M.; Giffhorn, F. Stereoselective oxidation of aliphatic diols and reduction of hydroxy-ketones with galactitol dehydrogenase from Rhodobacter sphaeroides D (2003), Commun. Agric. Appl. Biol. Sci., 68, 309-312.
[Carius 2010] Carius, Y.; Christian, H.; Faust, A.; Zander, U.; Klink, B.U.; Kornberger, P.; Kohring, G.W.; Giffhorn, F.; Scheidig, A.J. Structural insight into substrate differentiation of the sugar-metabolizing enzyme galactitol dehydrogenase from Rhodobacter sphaeroides D (2010), J. Biol. Chem., 285, 20006-20014.
[Kornberger 2009] Kornberger, P.; Gajdzik, J.; Natter, H.; Wenz, G.; Giffhorn, F.; Kohring, G.W.; Hempelmann, R. Modification of galactitol dehydrogenase from Rhodobacter sphaeroides D for immobilization on polycrystalline gold surfaces (2009), Langmuir, 25, 12380-12386.
[Demir 2011] Demir, A.S.; Talpur, F.N.; Betul Sopaci, S.; Kohring, G.W.; Celik, A. Selective oxidation and reduction reactions with cofactor regeneration mediated by galactitol-, lactate-, and formate dehydrogenases immobilized on magnetic nanoparticles (2011), J. Biotechnol., 152, 176-183.
[Liu 2019] Liu, J.J.; Zhang, G.C.; Kwak, S.; Oh, E.J.; Yun, E.J.; Chomvong, K.; Cate, J.H.D.; Jin, Y.S. Overcoming the thermodynamic equilibrium of an isomerization reaction through oxidoreductive reactions for biotransformation (2019), Nat. Commun., 10, 1356 .
[Su 2021] Su, W.B.; Li, F.L.; Li, X.Y.; Fan, X.M.; Liu, R.J.; Zhang, Y.W. Using galactitol dehydrogenase coupled with water-forming NADH oxidase for efficient enzymatic synthesis of L-tagatose (2021), New Biotechnol., 62, 18-25 .